Pathway: alpha-ribazole biosynthesis
Organism: Xanthomonas euvesicatoria pv. vesicatoria (strain 85-10) (Xanthomonas campestris pv. vesicatoria)

Class: Nucleoside biosynthesis

Sub-pathway: alpha-ribazole from 5,6-dimethylbenzimidazole
Step 1 of 2: Nicotinate-nucleotide--dimethylbenzimidazole phosphoribosyltransferase, gene cobT (XCV3315), UniProt Q3BQB7, EC 2.4.2.21
  5,6-dimethylbenzimidazole + nicotinate beta-D-ribonucleotide = alpha-ribazole 5'-phosphate + nicotinate + H(+) [RHEA:11196]
  Function: Catalyzes the synthesis of alpha-ribazole-5'-phosphate from nicotinate mononucleotide (NAMN) and 5,6-dimethylbenzimidazole (DMB).
  Evidence for the pathway: by sequence model
